Text mining of the figure suggests these Homo sapiens genes: TLR4, TLR2, MYD88, IRAK4, IRAK1, TRAF6

Paper: PMC5538844
Pathway figure: Cell mechanisms by which MPLA prevents inhibition of  absorption by LPS in the MTAL
